Relations of Homo sapiens MAP3K7CL in Comparative Toxicogenomics Database, through Pathway Commons

MAP3K7CL is affected by 17beta-estradiol [PMID 17404688]; 2,3,7,8-tetrachlorodibenzodioxine [PMID 20106945, 34747641]; 4,4'-sulfonyldiphenol [PMID 31601247]; Aflatoxin B2 alpha [PMID 30157460]; Arsenic Trioxide [PMID 26705709]; N(alpha)-methyl-L-tryptophan [PMID 31054353]; O-methyleugenol [PMID 32234424]; acrolein [PMID 32699268, 32845096]; aflatoxin B1 [PMID 27153756]; alpha-pinene [PMID 32699268]; aristolochic acid A [PMID 33212167]; benzo[a]pyrene [PMID 27901495]; benzo[e]pyrene [PMID 30157460]; bisphenol F [PMID 31601247]; chromium(6+) [PMID 17382205]; copper(II) sulfate [PMID 19549813]; crocidolite asbestos [PMID 20831825]; cyclosporin A [PMID 20106945, 27989131]; diallyl trisulfide [PMID 34995734]; doxorubicin [PMID 30031762]; fulvestrant [PMID 31601247]; methapyrilene [PMID 30157460]; methylarsonous acid [PMID 24625837]; nickel sulfate [PMID 17382205]; ozone [PMID 32699268, 32845096].
MAP3K7CL is affected by potassium chromate [PMID 17382205]; progesterone [PMID 17404688]; silicon dioxide [PMID 25895662]; sodium arsenite [PMID 34032870]; sunitinib [PMID 31533062]; temozolomide [PMID 31758290]; valproic acid [PMID 29154799]; volatile organic compound [PMID 32699268].